Reaction: H2O + O2 + Benzaldehyde <-> H2O2 + Benzoate (SABIO-RK)
KEGG Reaction: R01489
MetaNetX Reaction: MNXR107023
Rhea Reaction: 58961
MetaCyc Reaction: RXN-8088

Arabidopsis thaliana: aldehyde oxidase (EC 1.2.3.1), AAO2 (Q7G192). Source: Functional Expression of Two Arabidopsis Aldehyde Oxidases in the Yeast Pichia pastoris (PMID 10739959).
  O2 + Benzaldehyde + H2O => H2O2 + Benzoate; recombinant; pH 7.4, 60 °C; Vmax 1.45e-07 mol s^-1 g^-1, Km(Benzaldehyde) 7.7e-06 M
Arabidopsis thaliana: aldehyde oxidase (EC 1.2.3.1), AAO1 (Q7G193). Source: Functional Expression of Two Arabidopsis Aldehyde Oxidases in the Yeast Pichia pastoris (PMID 10739959).
  Benzaldehyde + O2 + H2O => H2O2 + Benzoate; recombinant; pH 7.4, 60 °C; Vmax 2.833e-07 mol s^-1 g^-1, Km(Benzaldehyde) 7.4e-07 M
Arabidopsis thaliana: abscisic-aldehyde oxidase (EC 1.2.3.14), AAO3 (Q7G9P4). Source: Abscisic aldehyde oxidase in leaves of Arabidopsis thaliana (PMID 10972874).
  H2O + Benzaldehyde + O2 => Benzoate + H2O2; tissue leaf; recombinant; pH 7.4, 25 °C; Km(Benzaldehyde) 4.4e-05 M
Homo sapiens: xanthine oxidase (EC 1.17.3.2), XDH (P47989). Source: Xanthine oxidase from human liver: purification and characterization (PMID 3010873).
  O2 + H2O + Benzaldehyde => Benzoate + H2O2; tissue liver; rate law Michaelis-Menten; pH 6.8, 37 °C; Vmax 3.1e-06 ± 1.5e-07 mol s^-1 g^-1, Km(Benzaldehyde) 0.00093 ± 0.00012 M
Homo sapiens: aldehyde oxidase (EC 1.2.3.1), AOX1 (Q06278). Source: Individual variation in hepatic aldehyde oxidase activity (PMID 11569919).
  H2O + O2 + Benzaldehyde => H2O2 + Benzoate; tissue liver; rate law Michaelis-Menten; pH 7.8, 25 °C; concentration(Benzaldehyde) 5e-06 to 5e-05 M, Km(Benzaldehyde) 7.8e-06 M, Vmax 7.333e-08 mol s^-1 g^-1, concentration(unknown compound) 1.3 mg/ml
  H2O + Benzaldehyde + O2 => Benzoate + H2O2; tissue liver; rate law Michaelis-Menten; pH 7.8, 25 °C; concentration(unknown compound) 1.3 mg/ml, Vmax 1.2e-07 mol s^-1 g^-1, Km(Benzaldehyde) 1.25e-05 M, concentration(Benzaldehyde) 5e-06 to 5e-05 M
  O2 + H2O + Benzaldehyde => H2O2 + Benzoate; tissue liver; rate law Michaelis-Menten; pH 7.8, 25 °C; Vmax 1e-07 mol s^-1 g^-1, concentration(unknown compound) 1.3 mg/ml, concentration(Benzaldehyde) 5e-06 to 5e-05 M, Km(Benzaldehyde) 1.05e-05 M
  H2O + Benzaldehyde + O2 => Benzoate + H2O2; tissue liver; rate law Michaelis-Menten; pH 7.8, 25 °C; concentration(unknown compound) 1.3 mg/ml, concentration(Benzaldehyde) 5e-06 to 5e-05 M, Km(Benzaldehyde) 1.46e-05 M, Vmax 1e-07 mol s^-1 g^-1
  Benzaldehyde + O2 + H2O => Benzoate + H2O2; tissue liver; rate law Michaelis-Menten; pH 7.8, 25 °C; concentration(unknown compound) 1.3 mg/ml, Vmax 8.667e-08 mol s^-1 g^-1, Km(Benzaldehyde) 7.5e-06 M, concentration(Benzaldehyde) 5e-06 to 5e-05 M
  O2 + Benzaldehyde + H2O => H2O2 + Benzoate; tissue liver; rate law Michaelis-Menten; pH 7.8, 25 °C; concentration(Benzaldehyde) 5e-06 to 5e-05 M, Km(Benzaldehyde) 4.8e-06 M, concentration(unknown compound) 1.3 mg/ml, Vmax 9e-08 mol s^-1 g^-1
  H2O + O2 + Benzaldehyde => H2O2 + Benzoate; tissue liver; rate law Michaelis-Menten; pH 7.8, 25 °C; concentration(unknown compound) 1.3 mg/ml, Km(Benzaldehyde) 1.06e-05 M, Vmax 7.833e-08 mol s^-1 g^-1, concentration(Benzaldehyde) 5e-06 to 5e-05 M
  Benzaldehyde + H2O + O2 => H2O2 + Benzoate; tissue liver; rate law Michaelis-Menten; pH 7.8, 25 °C; Vmax 1.083e-07 mol s^-1 g^-1, concentration(Benzaldehyde) 5e-06 to 5e-05 M, Km(Benzaldehyde) 3.6e-06 M, concentration(unknown compound) 1.3 mg/ml
  O2 + Benzaldehyde + H2O => Benzoate + H2O2; tissue liver; rate law Michaelis-Menten; pH 7.8, 25 °C; Vmax 6e-08 mol s^-1 g^-1, concentration(Benzaldehyde) 5e-06 to 5e-05 M, Km(Benzaldehyde) 5.1e-06 M, concentration(unknown compound) 1.3 mg/ml
  H2O + Benzaldehyde + O2 => H2O2 + Benzoate; tissue liver; rate law Michaelis-Menten; pH 7.8, 25 °C; Km(Benzaldehyde) 8.6e-06 M, concentration(unknown compound) 1.3 mg/ml, concentration(Benzaldehyde) 5e-06 to 5e-05 M, Vmax 1.283e-07 mol s^-1 g^-1
  Benzaldehyde + H2O + O2 => Benzoate + H2O2; tissue liver; rate law Michaelis-Menten; pH 7.8, 25 °C; concentration(Benzaldehyde) 5e-06 to 5e-05 M, Km(Benzaldehyde) 7.6e-06 M, concentration(unknown compound) 1.3 mg/ml, Vmax 7.333e-08 mol s^-1 g^-1
  H2O + O2 + Benzaldehyde => H2O2 + Benzoate; tissue liver; rate law Michaelis-Menten; pH 7.8, 25 °C; Vmax 9.167e-08 mol s^-1 g^-1, Km(Benzaldehyde) 6.8e-06 M, concentration(Benzaldehyde) 5e-06 to 5e-05 M, concentration(unknown compound) 1.3 mg/ml
  Benzaldehyde + O2 + H2O => H2O2 + Benzoate; tissue liver; rate law Michaelis-Menten; pH 7.8, 25 °C; Km(Benzaldehyde) 1.12e-05 M, concentration(unknown compound) 1.3 mg/ml, Vmax 2.1e-07 mol s^-1 g^-1, concentration(Benzaldehyde) 5e-06 to 5e-05 M
Homo sapiens: aldehyde oxidase (EC 1.2.3.1), AOX1 (Q06278). Source: The participation of human hepatic P450 isoforms, flavin-containing monooxygenases and aldehyde oxidase in the biotransformation of the insecticide fenthion (PMID 18845175).
  O2 + H2O + Benzaldehyde => Benzoate + H2O2; tissue liver; rate law Michaelis-Menten; pH 7.8, 25 °C; Vmax 1.033e-07 mol s^-1 g^-1, concentration(unknown compound) 0.15 to 1.3 mg/ml, Vmax/Km(Benzaldehyde) 0.04167 l g^-1 s^-1, Km(Benzaldehyde) 2.5e-06 M, concentration(Benzaldehyde) 2.5e-06 to 5e-05 M
  H2O + O2 + Benzaldehyde => H2O2 + Benzoate; tissue liver; rate law Michaelis-Menten; pH 7.8, 25 °C; Vmax/Km(Benzaldehyde) 1.583e-05 l g^-1 s^-1, concentration(Benzaldehyde) 2.5e-06 to 0.0001 M, concentration(unknown compound) 0.15 to 1.3 mg/ml, Vmax 7e-08 mol s^-1 g^-1, Km(Benzaldehyde) 4.4e-06 M